GLCN (cpd00222) in ModelSEED biochemistry

formula C6H11O7, charge -1, mass 195.0; SMILES O=C([O-])[C@H](O)[C@@H](O)[C@H](O)[C@H](O)CO; InChIKey RGHNJXZEOKUKBD-SQOUGZDYSA-M

Synonyms: 2,3,4,5,6-pentahydroxyhexanoate; D-Gluconate; D-Gluconic acid; D-gluco-Hexonic acid; D-gluconate; D-gluconic acid; Dextronate; Glycogenate

KEGG C00257; MetaCyc GLUCONATE; ChEBI 18391; BiGG glcn, glcn__D

Formed in:
- H2O + Gluconolactone => H+ + GLCN (rxn01107, EC 3.1.1.17)
- H+ [outside] + GLCN [outside] <=> H+ [inside] + GLCN [inside] (rxn05571)
- NADH + H+ + 2-Dehydro-D-gluconate <=> NAD + GLCN (rxn07967)
- H2O [inside] + D-Glucose [inside] + Ubiquinone-8 [outside] => H+ [inside] + GLCN [inside] + Ubiquinol-8 [outside] (rxn08608)
- GLCN [inside] <=> GLCN [outside] (rxn08610)
- H2O [inside] + Gluconolactone [inside] => H+ [outside] + GLCN [inside] (rxn12197)
- GLCN [outside] + PQQH2 [outside] <=> 2 H+ [inside] + Pyrroloquinoline-quinone [outside] + GLCN [inside] (rxn12363)
- H2O [inside] + Gluconolactone [outside] => H+ [inside] + GLCN [outside] (rxn13836)
- H2O + 6-Phospho-D-gluconate => Phosphate + GLCN (rxn26129, EC 3.1.3.-)
- NADH + H+ => NAD + GLCN (rxn42304)
- Phosphate + 4-O-beta-D-glucopyranosyl-D-gluconate <=> Glucose-1-phosphate + GLCN (rxn43135, EC 2.4.1.321)
- H2O => GLCN (rxn44445, EC 4.2.1.140, 4.2.1.39)
- H2O + 6-O-alpha-D-galactopyranosyl-D-gluconic acid <=> GLCN + alpha-D-Galactose (rxn44819)
- NADPH + H+ => NADP + GLCN (rxn48028)
Consumed in:
- GLCN => H2O + 2-keto-3-deoxygluconate (rxn01121, EC 4.2.1.140, 4.2.1.39)
- ATP + GLCN <=> ADP + H+ + 6-Phospho-D-gluconate (rxn01275, EC 2.7.1.12)
- NAD + GLCN <=> NADH + H+ + 5-Dehydrogluconate (rxn01276, EC 1.1.1.69)
- NADP + GLCN <=> NADPH + H+ + 2-Dehydro-D-gluconate (rxn01277, EC 1.1.1.215)
- NADP + GLCN <=> NADPH + H+ + 5-Dehydrogluconate (rxn01278, EC 1.1.1.69)
- FAD + GLCN <=> 2-Dehydro-D-gluconate + FADH2 (rxn01279, EC 1.1.99.3)
- GLCN + A <=> 2-Dehydro-D-gluconate + AH2 (rxn06034, EC 1.1.99.3)
- FAD [inside] + GLCN [outside] <=> 2-Dehydro-D-gluconate [outside] + FADH2 [inside] (rxn12740)
- NADP [inside] + GLCN [outside] <=> NADPH [inside] + H+ [inside] + 2-Dehydro-D-gluconate [outside] (rxn13790)
- FAD + GLCN <=> FADH2 + 2-Keto-D-gluconic acid (rxn14117)
- GLCN + A <=> 2-Keto-D-gluconic acid + AH2 (rxn14158)
- NADP + GLCN <=> NADPH + H+ + 2-Keto-D-gluconic acid (rxn14160)
- GLCN + Acceptor <=> 2-Dehydro-D-gluconate + Donor-H2 (rxn19795, EC 1.1.99.3)
- GLCN + NAD-P-OR-NOP <=> H+ + 5-Dehydrogluconate + NADH-P-OR-NOP (rxn19797, EC 1.1.1.69)
- GLCN + PD03585 <=> MONOMER-55 (rxn28131)
- GLCN + NAD-P-OR-NOP <=> H+ + NADH-P-OR-NOP (rxn44679, EC 1.1.1.69)
- GLCN + Sulfur-Acceptors <=> 2 H+ + 2-Dehydro-D-gluconate + Donor-H2 (rxn48782)